A KEGG ortholog group

## Pathways
Rap1 signaling pathway (map04015)
cAMP signaling pathway (map04024)
Chemokine signaling pathway (map04062)
Focal adhesion (map04510)
IgSF CAM signaling (map04517)
Cadherin signaling (map04519)
Natural killer cell mediated cytotoxicity (map04650)
T cell receptor signaling pathway (map04660)
B cell receptor signaling pathway (map04662)
Fc epsilon RI signaling pathway (map04664)
Fc gamma R-mediated phagocytosis (map04666)
Leukocyte transendothelial migration (map04670)
Regulation of actin cytoskeleton (map04810)
Yersinia infection (map05135)
Proteoglycans in cancer (map05205)
Lipid and atherosclerosis (map05417)

Name of this ortholog: guanine nucleotide exchange factor VAV
KEGG ortholog K05730
Symbol: VAV

## Genes in model organisms
Homo sapiens (human): VAV3, VAV1, VAV2
Mus musculus (house mouse): Vav1, Vav2, Vav3
Drosophila melanogaster (fruit fly): Vav
Caenorhabditis elegans (nematode): vav-1
Rattus norvegicus (rat): Vav1, Vav3, Vav2
Danio rerio (zebrafish): vav3a, vav1, vav2, vav3b

## References
Katzav S et al. vav, a novel human oncogene derived from a locus ubiquitously expressed in hematopoietic cells. EMBO J 8:2283-90 (1989) PMID:2477241
Hunter SG et al. Essential role of Vav family guanine nucleotide exchange factors in EphA receptor-mediated angiogenesis. Mol Cell Biol 26:4830-42 (2006) doi:10.1128/MCB.02215-05
